NUP160: pathway-derived functional interactions
Reactome functional interaction network. Organism: Homo sapiens.

- NUP160 acts on [activation, catalysis, same complex, shared input] KPNB1, RAN.
- NUP160 acts on [activation, catalysis] KPNA1.
- NUP160 acts on [activation, same complex, shared input] ALYREF, CASC3, EIF4A3, MAGOH, MAGOHB, NCBP1, NCBP2, NXF1, NXF2, NXT1, POLDIP3, RBM8A, RNPS1, SRRM1, UPF3B, XPO1.
- NUP160 acts on [activation, shared input] CDC40, CHTOP, DHX38, SARNP, SLU7, SRSF1, SRSF11, SRSF2, SRSF3, SRSF4, SRSF5, SRSF6, SRSF7, SRSF9, THOC1, THOC2, THOC3, THOC5, THOC6, THOC7, U2AF1, U2AF1L4, U2AF2, ZC3H11A.
- NUP160 acts on [activation] CPSF1, CPSF2, CPSF3, CPSF4, DDX20, EIF4E, FIP1L1, GEMIN2, GEMIN4, GEMIN5, GEMIN6, GEMIN7, GEMIN8, PHAX, SLBP, SMN1, SNRPB, SNRPD1, SNRPD2, SNRPD3, SNRPE, SNRPF, SNRPG, SNUPN, SYMPK, WDR33.
- NUP160 acts on [catalysis, same complex, shared input] AURKB, BIRC5, CDCA8, INCENP, RANBP2.
- NUP160 acts on [catalysis, same complex] UBE2I.
- NUP160 acts on [catalysis, same reaction] KPNA2.
- NUP160 acts on [catalysis] AGO2, GCK, GCKR, HDAC4, HIKESHI, HNRNPC, HSPA1B, IPO8, KPNA3, KPNA4, KPNA5, KPNA7, MDM2, PML, SP100, SUMO1, SUMO2, SUMO3, TOP2A, XPOT.
- NUP160 inhibits (-) [inhibition] IRF3, IRF7.
- NUP160 is acted on by [catalysis, same complex, shared input] PLK1.
- NUP160 is acted on by [catalysis] CCNB1, CCNB2, CDK1, ESPL1, NEK6, NEK9.
- NUP160 is acted on by [expression control, same complex, shared input] RAD21.
- NUP160 is functionally linked, without direction, to [same complex, same reaction, shared input] CDC42, DIAPH2.
- NUP160 is functionally linked, without direction, to [same complex, shared input] AAAS, AHCTF1, B9D2, BANF1, BUB1, BUB1B, BUB3, CDC20, CDCA5, CENPA, CENPC, CENPE, CENPF, CENPH, CENPI, CENPK, CENPL, CENPM, CENPN, CENPO, CENPP, CENPQ, CENPS, CENPT, CENPU, CKAP5, CLASP1, CLASP2, CLIP1, DSN1, DYNC1H1, DYNC1I1, DYNC1I2, DYNC1LI1, DYNC1LI2, DYNLL1, DYNLL2, EML4, ERCC6L, HMGA1, ITGB3BP, KIF18A, KIF2A, KIF2B, KIF2C, KNL1, KNTC1, MAD1L1, MAD2L1, MAPRE1, MIS12, NDC1, NDC80, NDE1, NDEL1, NPM1, NSL1, NUDC, NUF2, NUP107, NUP133, NUP153, NUP155, NUP188, NUP205, NUP210, NUP214, NUP35, NUP37, NUP42, NUP43, NUP50, NUP54, NUP58, NUP62, NUP85, NUP88, NUP93, NUP98, PAFAH1B1, PDS5A, PDS5B, PMF1, POM121, POM121C, PPP1CC, PSIP1, RAE1, RANGAP1, RCC2, RPS27, SEC13, SEH1L, SGO1, SGO2, SKA1, SKA2, SMC1A, SMC3, SPC24, SPC25, SPDL1, STAG1, STAG2, TAOK1, TNPO1, TPR, WAPL, ZW10, ZWILCH, ZWINT.
- NUP160 is functionally linked, without direction, to [same reaction] GLE1, PIAS3.
- NUP160 is inhibited by (-) [inhibition] ISG15.